Model for RHO/ROCK-dependent regulation of trophectoderm-lineage specification
ROCK and RHO Playlist for Preimplantation Development: Streaming to HIPPO Pathway and Apicobasal Polarity in the First Cell Differentiation. Vernadeth B. Alarcon, et al. Adv Anat Embryol Cell Biol. ;229:47-68. PMC5858934, F4

Model for RHO/ROCK-dependent regulation of trophectoderm-lineage specification. RHO/ROCK signaling promotes the trophectoderm cell fate via two major inputs integrated by the HIPPO pathway to activate YAP. The first involves RHO/ROCK establishing the apical domain, whereas the second involves RHO/ROCK regulating the actomyosin cytoskeletal system. Both converge toward and modulate the HIPPO pathway, resulting in LATS (LATS1/2) suppression in the outside cells where unphosphorylated YAP promotes expression of trophectoderm lineage-specific genes. It is possible that RHO/ROCK and cell polarity mutually regulate each other and that RHO/ROCK also acts through actomyosin to modulate cell polarity. See text for details, sections “Possible Mechanisms of How RHO and ROCK Regulate TE Specification” and “Questions to Be Answered”

Automatic matches of the figure's words to Homo sapiens gene names (unchecked): NF2, RHO, AMOT
